Glycerol degradation via glycerol kinase pathway in Lactiplantibacillus plantarum (strain ATCC BAA-793 / NCIMB 8826 / WCFS1) (Lactobacillus plantarum)

Class: Polyol metabolism

Sub-pathway: sn-glycerol 3-phosphate from glycerol
Step 1 of 1: Glycerol kinase 1, gene glpK1 (lp_0370), UniProt Q88ZF1, EC 2.7.1.30
  glycerol + ATP = sn-glycerol 3-phosphate + ADP + H(+) [RHEA:21644]
  Regulation: Activated by phosphorylation and inhibited by fructose 1,6-bisphosphate (FBP).
  Function: Key enzyme in the regulation of glycerol uptake and metabolism. Catalyzes the phosphorylation of glycerol to yield sn-glycerol 3-phosphate.
  Evidence for the pathway: by sequence model
Step 1 of 1: Glycerol kinase 2, gene glpK2 (lp_0834), UniProt Q88YD9, EC 2.7.1.30
  glycerol + ATP = sn-glycerol 3-phosphate + ADP + H(+) [RHEA:21644]
  Regulation: Activated by phosphorylation and inhibited by fructose 1,6-bisphosphate (FBP).
  Evidence for the pathway: by sequence model
